MNXR117719: reaction in the MetaNetX namespace

Reaction: 3-dimethylselenopropanal + Acceptor + H2O = dimethylselenoniopropanoate + a reduced two electron carrier
Not balanced or not checked.
EC numbers: 1.2; 1.2.-.-

The same reaction in each source database:
- MetaCyc RXN-12733: 3-dimethylselenopropanal + an oxidized electron carrier + H2O => dimethylselenoniopropanoate + a reduced two electron carrier + H+
- ModelSEED rxn44340: H2O + Acceptor + 3-dimethylselenopropionaldehyde = H+ + DMSeP + Donor-H2
